Causal activity model. Organism: Mus musculus.

1. 5'-nucleotidase activity, enabled by Nt5c2 [sequence orthology: PMID 9371705]
   input: 2'-deoxyguanosine 5'-monophosphate [PMID 9371705]
   occurs in: cytosol [PMID 11690631]
   part of: dGMP catabolic process (primary output allantoin) [PMID 5560407]
   provides input for step 4 (Pnp purine-nucleoside phosphorylase activity) [direct assay, sequence orthology: GO_REF:0000008, PMID 5560407]

2. 5'-nucleotidase activity, enabled by Nt5c [direct assay: PMID 10681516]
   input: 2'-deoxyguanosine 5'-monophosphate [PMID 10681516]
   occurs in: cytosol [PMID 10681516]
   part of: dGMP catabolic process (primary output allantoin) [PMID 10681516]
   provides input for step 4 (Pnp purine-nucleoside phosphorylase activity) [direct assay, sequence orthology: GO_REF:0000008, PMID 10681516]

3. 5'-nucleotidase activity, enabled by Nt5c1a [sequence orthology: PMID 11133996]
   input: 2'-deoxyguanosine 5'-monophosphate [PMID 11133996]
   occurs in: cytosol [PMID 11133996]
   part of: dGMP catabolic process (primary output allantoin) [PMID 11133996]
   provides input for step 4 (Pnp purine-nucleoside phosphorylase activity) [mutant phenotype, sequence orthology: GO_REF:0000008, PMID 11133996, PMID 11783524]

4. purine-nucleoside phosphorylase activity, enabled by Pnp [mutant phenotype, sequence orthology: GO_REF:0000008, PMID 11783524]
   occurs in: cytosol [PMID 109081]
   part of: dGMP catabolic process (primary output allantoin) [GO_REF:0000008, PMID 11783524]
   provides input for step 6 (Gda guanine deaminase activity) [direct assay, sequence orthology: GO_REF:0000008, PMID 8226898]

5. 5-hydroxymethyl-dUMP N-hydrolase activity, enabled by Dnph1 [sequence orthology: PMID 17234634]
   occurs in: cytosol
   part of: dGMP catabolic process (primary output allantoin) [PMID 17234634]
   provides input for step 6 (Gda guanine deaminase activity) [direct assay, sequence orthology: PMID 10075721, PMID 17234634, PMID 8064675, PMID 8226898]

6. guanine deaminase activity, enabled by Gda [direct assay: PMID 10075721, PMID 8064675, PMID 8226898]
   occurs in: cytosol [PMID 10075721]
   part of: dGMP catabolic process (primary output allantoin) [PMID 8064675]
   provides input for step 9 (Xdh xanthine dehydrogenase activity) [direct assay: PMID 1590774, PMID 8226898]; step 8 (Xdh xanthine oxidase activity) [direct assay: PMID 8226898]; step 7 (Xdh xanthine oxidase activity) [direct assay, sequence orthology: PMID 3443108, PMID 8064675]

7. xanthine oxidase activity, enabled by Xdh [sequence orthology: PMID 3443108]
   occurs in: peroxisome [PMID 3443108]
   part of: dGMP catabolic process (primary output allantoin) [PMID 30936145]
   provides input for step 10 (Uox urate oxidase activity) [sequence orthology: PMID 3443108]

8. xanthine oxidase activity, enabled by Xdh [direct assay, mutant phenotype: PMID 12502743, PMID 1590774, PMID 29895374, PMID 4207016, PMID 8226898]
   occurs in: cytosol [GO_REF:0000008, PMID 31659168]
   part of: dGMP catabolic process (primary output allantoin) [PMID 29895374, PMID 30936145, PMID 8226898]
   provides input for step 10 (Uox urate oxidase activity) [direct assay: PMID 16462750, PMID 29895374]

9. xanthine dehydrogenase activity, enabled by Xdh [direct assay, mutant phenotype: PMID 12502743, PMID 1590774, PMID 8226898]
   occurs in: cytosol [GO_REF:0000008]
   part of: dGMP catabolic process (primary output allantoin) [PMID 29895374, PMID 30936145, PMID 8226898]
   provides input for step 10 (Uox urate oxidase activity) [direct assay: PMID 1590774, PMID 16462750, PMID 4207016]

10. urate oxidase activity, enabled by Uox [direct assay: PMID 16462750, PMID 4207016]
   occurs in: peroxisome [PMID 3200253]
   part of: dGMP catabolic process (primary output allantoin) [PMID 16462750]
   provides input for step 11 (Urah hydroxyisourate hydrolase activity) [direct assay: PMID 16462750]

11. hydroxyisourate hydrolase activity, enabled by Urah [direct assay: PMID 16462750]
   occurs in: peroxisome [PMID 16462750]
   part of: dGMP catabolic process (primary output allantoin) [PMID 16462750]
   provides input for step 12 (Urad 2-oxo-4-hydroxy-4-carboxy-5-ureidoimidazoline decarboxylase activity) [direct assay: PMID 16462750]

12. 2-oxo-4-hydroxy-4-carboxy-5-ureidoimidazoline decarboxylase activity, enabled by Urad [direct assay: PMID 16462750]
   occurs in: peroxisome [PMID 16462750]
   output: allantoin [PMID 16462750]
   part of: dGMP catabolic process (primary output allantoin) [PMID 16462750]

Gene products: Dnph1, Gda, Nt5c, Nt5c1a, Nt5c2, Pnp, Uox, Urad, Urah, Xdh

Model: dGMP catabolic process to allantoin (Mouse)